Caption: Regulation of root xylem chloride (Cl−) translocation by the anion channels SLAH1 and SLAH3 according to environmental cues. Under favorable growing conditions (A), high transcriptional activity of both SLAH1 and SLAH3 genes determines the formation of heteromeric SLAH1/SLAH3 complexes in the xylem-pole pericycle. The SLAH1 channel does not transport anions itself, but modifies the kinetic properties of SLAH3, which increases its Cl− conductance by 7 times and mediates xylem translocation of both Cl− and nitrate (NO3−) anions. However, under abiotic stress conditions like water deficit or salinity (B), gene expression of AtSLAH1 is strongly inhibited by an abscisic acid (ABA)-dependent regulatory pathway. This favors the formation of SLAH3/SLAH3 homomers, which significantly reduces the Cl− conductance of SLAH3, decreasing xylem Cl− translocation but maintaining xylem NO3− translocation. The schematic representation describes the regulatory mechanism described by Cubero-Font et al. [].
Paper: Chloride as a Beneficial Macronutrient in Higher Plants: New Roles and Regulation. José M. Colmenero-Flores, et al. Int J Mol Sci. 2019 Oct;20(19):4686. PMC6801462, F5
Pathway figure: Regulation of root xylem chloride (Cl−) translocation by the anion channels SLAH1 and SLAH3 according to environmental cues
